Organism: Homo sapiens
Source: miRTarBase
Content: experimentally tested microRNA to target interactions; genes are those of the organism named

Repressed targets with strong evidence (1):
- EPHA2 (EPH receptor A2): Luciferase reporter assay, Western blotting, qRT-PCR (site UGCGUGU); PMID 37904187

microRNA: MiR-210
